# DNA mismatch repair protein PMS1
KEGG ortholog K10864
Symbol: PMS1

Functional classification
KEGG Orthology (KO) > Brite Hierarchies > Protein families: genetic information processing > DNA repair and recombination proteins
DNA repair and recombination proteins > Eukaryotic type > SSBR (single strand breaks repair) > MMR (mismatch excision repair) > MutL homologs

Genes in model organisms
Homo sapiens (human): PMS1
Mus musculus (house mouse): Pms1
Saccharomyces cerevisiae (budding yeast): MLH2
Rattus norvegicus (rat): Pms1
Danio rerio (zebrafish): pms1

References
Leung WK et al. Identification of a second MutL DNA mismatch repair complex (hPMS1 and hMLH1) in human epithelial cells. J Biol Chem 275:15728-32 (2000) doi:10.1074/jbc.M908768199
Campbell CS et al. Mlh2 is an accessory factor for DNA mismatch repair in Saccharomyces cerevisiae. PLoS Genet 10:e1004327 (2014) doi:10.1371/journal.pgen.1004327
